Orai2
Class: ion channel
Family: Orai channels
Genes: human ORAI2; mouse Orai2; rat Orai2

Ligands:
- GSK-7975A (channel blocker, inhibition; pIC50 5.8; human)
- zegocractin (channel blocker, inhibition; pIC50 6.1; human)